Possible Homo sapiens genes, matched automatically to the figure's text: TGFB2, BMI1, CTNNB1
Possible Mus musculus genes, matched automatically to the figure's text: Tgfb2, ras, Ctnnb1

Caption: Mechanism underlying the initiation of hepatocellular carcinoma (HCC) by BMI1. Previous studies have shown that BMI1 promotes the occurrence of HCC by blocking the INK4a/ARF locus, NF-κB signaling pathway, and TGFβ2/SMAD signaling axis and by stimulating the Wnt/β-catenin signaling axis. Besides, BMI1 and Ras/MAPK signaling work together to activate the initiation of HCC. Black and red arrows represent promotion, T-shaped symbols represent inhibition, and H-shaped symbols represent interactive effects.
Paper: Roles of BMI1 in the Initiation, Progression, and Treatment of Hepatocellular Carcinoma. Ru Wang, et al. Technol Cancer Res Treat. 2022;21:15330338211070689. PMC8793120, F1
Pathway figure: BMI1 in the Initiation, Progression, and Treatment of Hepatocellular Carcinoma
